Scn11a mouse PMID:23596386
Organism: Mus musculus
Type: Gene Ontology causal activity model
Gene products: Scn11a

Activities:
1. activity of Scn11a [mutant phenotype: PMID 23596386]
   occurs in: neuron [PMID 23596386]
   part of: cell motility [PMID 23596386]
2. activity of Scn11a [mutant phenotype: PMID 23596386]
   occurs in: colon [PMID 23596386]
   part of: cell motility [PMID 23596386]
3. activity of Scn11a [mutant phenotype: PMID 23596386]
   occurs in: neuron [PMID 23596386]
   part of: inflammatory response [PMID 23596386]
4. activity of Scn11a [mutant phenotype: PMID 23596386]
   occurs in: neuronal cell body [PMID 23596386]